ZNF706: innate immunity interactions
Curated in InnateDB. Organism: Homo sapiens.

- APP interacts with ZNF706 (physical association). protein array, PMID 21832049